# SP100 (SP100 nuclear body protein)

Organism: Homo sapiens
Source: PhosphoSitePlus regulatory sites

Modified sites with a known effect (1):
- K297 sumoylation: SVRLVDIkKEKPFSN | function: protein degradation; molecular association, regulation | process: chromatin organization, altered | protein binding: HP1 alpha (induced) | PMID 11313457; 23485562

Protein type: DNA-binding; Transcription, coactivator/corepressor
UniProt: P23497
